pathway: Benzoate degradation

ModelSEED model template for Gram-positive bacteria, version 7. Each reaction is followed by the functional roles that bring it into a model.

Parapyruvate <=> 2 Pyruvate (rxn00004; conditional)
  requires: 4-carboxy-4-hydroxy-2-oxoadipate aldolase (EC 4.1.3.17)
4-Carboxy-4-hydroxy-2-oxoadipate <=> Pyruvate + Oxaloacetate (rxn00255; conditional)
  requires: 4-carboxy-4-hydroxy-2-oxoadipate aldolase (EC 4.1.3.17)
H2O + 4-Hydroxybenzoyl-CoA => CoA + 2 H+ + 4-Hydroxybenzoate (rxn00965; conditional)
NADH + O2 + H+ + 4-Hydroxybenzoate => H2O + NAD + Protocatechuate (rxn00960; conditional)
H+ + Protocatechuate => CO2 + Catechol (rxn00593; conditional)
O2 + Catechol => H+ + 2-Hydroxymuconic semialdehyde (rxn00587; conditional)
  requires: Catechol 2,3-dioxygenase (EC 1.13.11.2)
Formate + H+ + Oxopent-4-enoate <=> H2O + 2-Hydroxymuconic semialdehyde (rxn01896; conditional)
  requires: 2-hydroxymuconic semialdehyde hydrolase (EC 3.7.1.9)
O2 + 2,3-Dihydroxybenzoate => H+ + 3-Carboxy-2-hydroxymuconate semialdehyde (rxn01096; conditional)
CO2 + 2-Hydroxymuconic semialdehyde <=> H+ + 3-Carboxy-2-hydroxymuconate semialdehyde (rxn01994; conditional)
H2O + NAD + 2-Hydroxymuconic semialdehyde <=> NADH + 2 H+ + 2-Hydroxymuconate (rxn01993; conditional)
2-Hydroxymuconate => 4-Oxalocrotonate (rxn02788; conditional)
  requires: 4-oxalocrotonate tautomerase (EC 5.3.2.-) OR 2-hydroxymuconate tautomerase (EC 5.3.2.6)
H+ + 4-Oxalocrotonate => CO2 + Oxopent-4-enoate (rxn01894; conditional)
  requires: 4-oxalocrotonate decarboxylase (EC 4.1.1.77)
NADPH + O2 + H+ + 3-Hydroxybenzoate => H2O + NADP + Protocatechuate (rxn01189; conditional)
NADH + O2 + 2 H+ + Protocatechuate => H2O + NAD + CO2 + Hydroxyquinol (rxn01190; conditional)
O2 + Hydroxyquinol => 2 H+ + 3-Hydroxy-cis,cis-muconate (rxn02852; conditional)
Maleylacetate <=> 3-Hydroxy-cis,cis-muconate (rxn02746; gapfilling)
NADPH + H+ + Acetoacetyl-CoA => NADP + (S)-3-Hydroxybutyryl-CoA (rxn01452; conditional)
  requires: 3-hydroxybutyryl-CoA dehydrogenase (EC 1.1.1.157) OR 3-hydroxyadipyl-CoA dehydrogenase OR 3-hydroxybutyryl-CoA dehydrogenase precursor (EC 1.1.1.157)
NADH + O2 + H+ + 3-Hydroxybenzoate => H2O + NAD + Gentisate (rxn01884; conditional)
NAD + 3-Oxoadipate <=> NADH + H+ + Maleylacetate (rxn02141; conditional)
5 H+ + Succinyl-CoA + 3-Oxoadipate <=> Succinate + 3-Oxoadipyl-CoA (rxn02143; conditional)
  requires: (Succinyl-CoA:3-ketoacid-coenzyme A transferase subunit A (EC 2.8.3.5) AND Succinyl-CoA:3-ketoacid-coenzyme A transferase subunit B (EC 2.8.3.5)) OR (3-oxoadipate CoA-transferase subunit B (EC 2.8.3.6) AND 3-oxoadipate CoA-transferase subunit A (EC 2.8.3.6))
NADP + 3-Oxoadipate <=> NADPH + H+ + Maleylacetate (rxn02142; conditional)
H2O + 3-oxoadipate-enol-lactone => H+ + 3-Oxoadipate (rxn02144; conditional)
  requires: Beta-ketoadipate enol-lactone hydrolase (EC 3.1.1.24)
Glutaconyl-1-CoA => CO2 + Crotonyl-CoA (rxn02169; conditional)
4-Carboxymuconolactone <=> H+ + 3-Carboxy-cis,cis-muconate (rxn02369; conditional)
  requires: 3-carboxy-cis,cis-muconate cycloisomerase (EC 5.5.1.2)
4-Carboxy-2,5-dihydro-2-oxofuran-5-acetate <=> H+ + 3-Carboxy-cis,cis-muconate (rxn02370; conditional)
H+ + 4-Carboxymuconolactone => CO2 + 3-oxoadipate-enol-lactone (rxn02483; conditional)
  requires: 4-carboxymuconolactone decarboxylase (EC 4.1.1.44)
NADH + O2 + H+ + Benzene => NAD + cis-Benzeneglycol (rxn02526; conditional)
NAD + cis-Benzeneglycol <=> NADH + H+ + Catechol (rxn00583; conditional)
O2 + Catechol => 2 H+ + cis,cis-Muconate (rxn00588; conditional)
  requires: Catechol 1,2-dioxygenase (EC 1.13.11.1)
4-Carboxy-4-hydroxy-2-oxoadipate <=> H2O + 4-Oxalomesaconate (rxn03089; conditional)
4-Oxalomesaconate <=> 4-Carboxy-2-hydroxyhexa-2,4-dienedioate (rxn07630; conditional)
Parapyruvate <=> H2O + 4-Methylene-2-oxoglutarate (rxn03442; conditional)
NADH + O2 + 2 H+ + Orthanilic acid => NAD + NH3 + 3-Sulfocatechol (rxn03496; conditional)
H2O + O2 + 3-Sulfocatechol => 2 H+ + Sulfite + 2-Hydroxymuconate (rxn07602; conditional)
NAD + Pimeloyl-CoA <=> NADH + 6-Carboxyhex-2-enoyl-CoA (rxn03622; conditional)
H2O + 2-Oxocyclohexane-1-carbonyl-CoA <=> 2 H+ + Pimeloyl-CoA (rxn03871; conditional)
NAD + 2-Hydroxycyclohexane-1-carboxyl-CoA <=> NADH + H+ + 2-Oxocyclohexane-1-carbonyl-CoA (rxn03864; gapfilling)
  requires: 2-hydroxycyclohexanecarboxyl-CoA dehydrogenase
H2O + Cyclohexa-1,5-dienecarbonyl-CoA <=> 6-Hydroxycyclohex-1-enecarbonyl-CoA (rxn03876; conditional)
NAD + 6-Hydroxycyclohex-1-enecarbonyl-CoA <=> NADH + H+ + 6-Ketoxycyclohex-1-ene-1-carboxyl-CoA (rxn03863; gapfilling)
H2O + Cyclohex-1-ene-1-carboxyl-CoA <=> 2-Hydroxycyclohexane-1-carboxyl-CoA (rxn03879; conditional)
H2O + 6-Carboxyhex-2-enoyl-CoA <=> 3-Hydroxypimelyl-CoA (rxn03880; conditional)
NAD + 3-Hydroxypimelyl-CoA <=> NADH + H+ + 3-Ketopimelyl-CoA (rxn03617; conditional)
CoA + 3-Ketopimelyl-CoA <=> Acetyl-CoA + Glutaryl-CoA (rxn03866; conditional)
Cyclohexa-1,5-dienecarbonyl-CoA <=> Cyclohex-2,5-diene-1-carboxyl-CoA (rxn03888; gapfilling)
Cyclohexa-1,5-dienecarbonyl-CoA <=> Cyclohex-1,4-diene-1-carboxyl-CoA (rxn03889; gapfilling)
ATP + CoA + Hexahydrobenzoic acid => PPi + AMP + Cyclohexane-1-carboxyl-CoA (rxn03896; conditional)
NADH + O2 + H+ + Benzoate => NAD + cis-1,2-dihydroxybenzoate (rxn03897; conditional)
  requires: Benzoate 1,2-dioxygenase alpha subunit (EC 1.14.12.10) AND Benzoate 1,2-dioxygenase beta subunit (EC 1.14.12.10)
NAD + cis-1,2-dihydroxybenzoate => NADH + CO2 + Catechol (rxn00584; conditional)
  requires: 1,2-dihydroxycyclohexa-3,5-diene-1-carboxylate dehydrogenase (EC 1.3.1.25)
NADPH + O2 + H+ + Benzoate => NADP + cis-1,2-dihydroxybenzoate (rxn03898; conditional)
  requires: Benzoate 1,2-dioxygenase alpha subunit (EC 1.14.12.10) AND Benzoate 1,2-dioxygenase beta subunit (EC 1.14.12.10)
H2O + 4-Carboxy-2-hydroxymuconate semialdehyde <=> Formate + H+ + 4-Methylene-2-oxoglutarate (rxn11610; conditional)
NADH + O2 + H+ + Benzene => H2O + NAD + Phenol (rxn39978; conditional)
  requires: Phenol hydroxylase, P1 oxygenase component DmpL (EC 1.14.13.7) AND Phenol hydroxylase, P2 regulatory component DmpM (EC 1.14.13.7) AND Phenol hydroxylase, FAD- and [2Fe-2S]-containing reductase component DmpP AND Phenol hydroxylase, P3 oxygenase component DmpN (EC 1.14.13.7) AND Phenol hydroxylase, assembly protein DmpK AND Phenol hydroxylase, P4 oxygenase component DmpO (EC 1.14.13.7)
NADH + O2 + H+ + Phenol => H2O + NAD + Catechol (rxn39979; conditional)
  requires: Phenol hydroxylase, P1 oxygenase component DmpL (EC 1.14.13.7) AND Phenol hydroxylase, P2 regulatory component DmpM (EC 1.14.13.7) AND Phenol hydroxylase, FAD- and [2Fe-2S]-containing reductase component DmpP AND Phenol hydroxylase, P3 oxygenase component DmpN (EC 1.14.13.7) AND Phenol hydroxylase, assembly protein DmpK AND Phenol hydroxylase, P4 oxygenase component DmpO (EC 1.14.13.7)
NADH + O2 + 2 H+ + 4-Hydroxybenzoate => H2O + NAD + CO2 + Quinol (rxn00961; conditional)
NADPH + O2 + H+ + 4-Hydroxybenzoate => H2O + NADP + Protocatechuate (rxn00962; conditional)
  requires: P-hydroxybenzoate hydroxylase (EC 1.14.13.2)
NADPH + O2 + 2 H+ + Protocatechuate => H2O + NADP + CO2 + Hydroxyquinol (rxn01191; conditional)
NADPH + O2 + 2 H+ + 4-Hydroxybenzoate => H2O + NADP + CO2 + Quinol (rxn00963; conditional)
O2 + Protocatechuate => 2 H+ + 3-Carboxy-cis,cis-muconate (rxn01192; conditional)
  requires: Protocatechuate 3,4-dioxygenase beta chain (EC 1.13.11.3) AND Protocatechuate 3,4-dioxygenase alpha chain (EC 1.13.11.3)
H2O + H+ + 4-Oxalocrotonate => CO2 + 4-Hydroxy-2-oxovalerate (rxn02948; conditional)
2 H2O + 6-Ketoxycyclohex-1-ene-1-carboxyl-CoA <=> H+ + 3-Hydroxypimelyl-CoA (rxn03873; conditional)